[histone H3]-trimethyl-L-lysine4 demethylase
EC 1.14.11.67
Class: Oxidoreductases > Acting on paired donors, with incorporation or reduction of molecular oxygen > With 2-oxoglutarate as one donor, and incorporation of one atom of oxygen into each donor
Systematic name: [histone H3]-N6,N6,N6-trimethyl-L-lysine4,2-oxoglutarate:oxygen oxidoreductase
Also called: KDM5A (gene name); KDM5B (gene name); KDM5C (gene name); KDM5D (gene name); JARID1A (gene name)

Reaction:
  a [histone H3]-N6,N6,N6-trimethyl-L-lysine4 + 3 2-oxoglutarate + 3 O2 = a [histone H3]-L-lysine4 + 3 succinate + 3 formaldehyde + 3 CO2 (overall reaction)
  (1a) a [histone H3]-N6,N6,N6-trimethyl-L-lysine4 + 2-oxoglutarate + O2 = a [histone H3]-N6,N6-dimethyl-L-lysine4 + succinate + formaldehyde + CO2
  (1b) a [histone H3]-N6,N6-dimethyl-L-lysine4 + 2-oxoglutarate + O2 = a [histone H3]-N6-methyl-L-lysine4 + succinate + formaldehyde + CO2
  (1c) a [histone H3]-N6-methyl-L-lysine4 + 2-oxoglutarate + O2 = a [histone H3]-L-lysine4 + succinate + formaldehyde + CO2

Reactions in KEGG:
  Protein N6,N6-dimethyl-L-lysine + 2-Oxoglutarate + Oxygen <=> Protein N6-methyl-L-lysine + Succinate + Formaldehyde + CO2 (R09510)
  Protein N6-methyl-L-lysine + 2-Oxoglutarate + Oxygen <=> Protein lysine + Succinate + Formaldehyde + CO2 (R09511)
  Protein N6,N6,N6-trimethyl-L-lysine + 2-Oxoglutarate + Oxygen <=> Protein N6,N6-dimethyl-L-lysine + Succinate + Formaldehyde + CO2 (R12460)
  Protein N6,N6,N6-trimethyl-L-lysine + 3 2-Oxoglutarate + 3 Oxygen <=> Protein lysine + 3 Succinate + 3 Formaldehyde + 3 CO2 (R12461)

Substrates:
  [histone H3]-N6,N6,N6-trimethyl-L-lysine4; 2-oxoglutarate; O2; [histone H3]-N6,N6-dimethyl-L-lysine4; [histone H3]-N6-methyl-L-lysine4

Products:
  [histone H3]-L-lysine4; succinate; formaldehyde; CO2; [histone H3]-N6,N6-dimethyl-L-lysine4; [histone H3]-N6-methyl-L-lysine4

Comment:
  Requires iron(II). This entry describes a group of enzymes that demethylate N-methylated L-lysine residues at position 4 of histone H3 (H3K4). The enzymes are dioxygenases and act by hydroxylating the methyl group, forming an unstable hemiaminal that leaves as formaldehyde. They can act on tri-, di-, and mono-methylated forms.

Orthologs:
  protein-L-histidine (3S)-3-hydroxylase / [histone H3]-trimethyl-L-lysine4/36 demethylase (RIOX1, NO66, K16914): human RIOX1
  [histone H3]-trimethyl-L-lysine4 demethylase (KDM5, JARID1, K11446): human KDM5B, KDM5A, KDM5C, KDM5D; budding yeast JHD2; Arabidopsis PKDM7D, JMJ18, AT1G63490, MEE27, AT2G38950, JMJ14

History:
  EC 1.14.11.67 created 2019

References:
  Seward DJ et al. Demethylation of trimethylated histone H3 Lys4 in vivo by JARID1 JmjC proteins. Nat Struct Mol Biol 14:240-2 (2007) PMID:17310255
  Klose RJ et al. The retinoblastoma binding protein RBP2 is an H3K4 demethylase. Cell 128:889-900 (2007) PMID:17320163
  Iwase S et al. The X-linked mental retardation gene SMCX/JARID1C defines a family of histone H3 lysine 4 demethylases. Cell 128:1077-88 (2007) PMID:17320160
  Christensen J et al. RBP2 belongs to a family of demethylases, specific for tri-and dimethylated lysine 4 on histone 3. Cell 128:1063-76 (2007) PMID:17320161
